Caption: Capsaicinoid (capsaicin) biosynthetic pathway based on with modification. Genes encoding enzymes catalyzing each of the steps are shown beside arrows.
Paper: Discovery of novel unfunctional pAMT allele pamt10 causing loss of pungency in sweet bell pepper (Capsicum annuum L.). Keiichi Tsurumaki, et al. Breed Sci. 2019 Mar;69(1):133-142. PMC6507711, F1
Pathway figure: Capsaicinoid (capsaicin) biosynthetic pathway based on  with modification
